RPL41B (SGD:S000002293)
GO-CAM causal activity model. Organism: Saccharomyces cerevisiae S288C.

Annotated activities:
- RPL41B acts in cytoplasmic translation [PMID 18782943]
- RPL41B has structural constituent of ribosome [PMID 18782943]
Other statements:
- RPL41B (part of cytosolic large ribosomal subunit) [PMID 18782943]